Transcription factor: FOXD2 (forkhead box D2)
Species: Homo sapiens
Database: OmniPath curated transcription factor targets

Targets, with the resources that list them (1):
- PRKAR1A (protein kinase cAMP-dependent type I regulatory subunit alpha): CollecTRI, ExTRI, GOA, SIGNOR; PMID 12621056
